FMN regulon
Thermoanaerobacter ethanolicus X514, RegPrecise 3

Biological process: Riboflavin biosynthesis
Effector: Flavin mononucleotide
Regulator family: RF00050
Regulog: FMN - Thermoanaerobacterales
Regulator type: RNA regulatory element
Size: 5 genes in 2 operons
Method: comparative genomics reconstruction; positions are relative to the first gene's start codon

Regulated operons:
- ribD-ribE-ribBA-ribH. Element: AAAACCTTCAGGGAT... at -199 (score 113.7). Genes: ribD (Teth514_0020): Diaminohydroxyphosphoribosylaminopyrimidine deaminase (EC 3.5.4.26) / 5-amino-6-(5-phosphoribosylamino)uracil reductase (EC 1.1.1.193); ribE (Teth514_0021): Riboflavin synthase alpha chain (EC 2.5.1.9); ribBA (Teth514_0022): 3,4-dihydroxy-2-butanone 4-phosphate synthase / GTP cyclohydrolase II (EC 3.5.4.25); ribH (Teth514_0023): 6,7-dimethyl-8-ribityllumazine synthase (EC 2.5.1.9).
- ribU. Element: TAAATCTTCGGGGCA... at -209 (score 117.5). Genes: ribU (Teth514_0486): Substrate-specific component RibU of riboflavin ECF transporter.
